Organism: Arabidopsis thaliana

Ligands in cell-cell communication lists:
- SYP61 (Syntaxin-61): listed by PlantPhoneDB; from STRING; from interactome2.0

Receptor: SAR1